Organisms with evidence: Cephalocereus senilis, Petunia x hybrida, Pinus densiflora, Pinus sylvestris, Sorghum bicolor
Source: PlantCyc 17.0

Reactions in order:
1. (E)-cinnamoyl-CoA + a chalcone synthase + malonyl-CoA + H+ => (8E)-3,5,7-trioxo-9-phenylnon-8-enoyl-[chalcome synthase] + coenzyme A + CO2
   no enzyme is linked to this step in the database
2. (8E)-3,5,7-trioxo-9-phenylnon-8-enoyl-[chalcome synthase] => pinocembrin chalcone + a chalcone synthase
   no enzyme is linked to this step in the database
3. pinocembrin chalcone => (2S)-pinocembrin (EC 5.5.1.6)
   enzyme: chalcone isomerase [Cephalocereus senilis], gene not recorded (protein chalcone isomerase II)
4. (2S)-pinocembrin + S-adenosyl-L-methionine => (2S)-pinostrobin + S-adenosyl-L-homocysteine (EC 2.1.1)
   no enzyme is linked to this step in the database
5. (2S)-pinocembrin + dioxygen + 2-oxoglutarate => (+)-pinobanksin + CO2 + succinate (EC 1.14.11.9)
   enzyme: flavanone 3β-hydroxylase [Petunia x hybrida], encoded by AN3
   follows step 3

Genes (1): AN3

This is the pathway pinobanksin biosynthesis

Identifier: PWY-5059
Pathway class: Flavonol Biosynthesis
Linked pathways: (2S)-pinocembrin -> chrysin biosynthesis; (E)-cinnamoyl-CoA -> salicylate biosynthesis III
Expected taxonomic range: Coniferophyta
References: PMID 16774647, 15013767, 11724379, 3738520, 16176136, 9933997, 2056764, 16133333, 15932991, 12732539, 1536925, 11880657, 2806915, 7579172, 12620343, 11557794, 15821144, 2033084, 8083886, 7646065, 12452678

Summary:
General background: Flavanones such as naringenin, eriodictyol and pinocembrin are key intermediates in the flavonoid biosynthetic pathway in plants towards the synthesis of flavonols, anthocyanidins and catechins [PMID 15013767]. Pinobanksin, a dihydroflavonol (or flavanonol) is characterized by the absence of B-ring substitution (compare (+)-dihydrokaempferol, (+)-taxifolin) and has been frequently found in association with its metabolic predecessor pinocembrin and pinocembrin-7-methyl ether (pinostrobin) in pine species such as Pinus sylvestris and Pinus banksiana. Flavonoids in general are valuable natural products and have been thoroughly studied with respect to their manifold functions in plants [PMID 11724379] [PMID 3738520] and significant effect on human health [PMID 16176136]. Pinocembrin chalcone has antibacterial properties [PMID 9933997] and pinocmebrin exhibited larvicide activities on pest insects [PMID 2056764]. The flavanones naringenin and pinocembrin are central precursors of many flavonoids and branch points for various related pathways (flavonoid biosynthesis). That has attracted the research on the production of those compounds in microbial systems [PMID 16133333] [PMID 15932991] [PMID 12732539] by employing corresponding key genes of plants in varying assembled gene clusters. About the pathway: The entry enzyme into the flavonoid pathway is chalcone synthase (CHS). Chalcone synthase can use both p-coumaroyl-CoA and cinnamoyl-CoA, giving rise to naringenin chalcone or pinocembrin chalcone, respectively [PMID 1536925] [PMID 11880657]. Chalcone synthase is encoded in plants either as a single gene copy such as in Arabidosis thaliana [PMID 11557794], multiple gene copies as found in Petunia hybrida [PMID 2806915] or as a CHS gene family generally found in leguminous plants [PMID 7579172]. The question whether the observed substrate specificity (p-coumaroyl-CoA vs cinnamoyl-CoA and other starter CoA's) is a common feature of CHS or if the multiplicity of genes in certain plants accounts for that metabolic flexibility remains to be investigated. The formation of small amounts of pinocembrin chalcone as a side product has even been observed with stilbene synthases (STS) [PMID 12620343] [PMID 15821144] as has pinosylvin with chalcone synthases (CHS) [PMID 15821144] when cinnamoyl-CoA was provided accentuating the close relationship of the two polyketide synthases CHS and STS [PMID 2033084] [PMID 8083886]. The formation of pinocembrin has been observed in Sorghum bicolor as the result of the catalytic activity of chalcone synthase forming pinocembrin chalcone and the presumably spontaneous isomerization to the corresponding flavanon [PMID 15821144]. Pinocembrin has also been found as a constituent of the unsubstituted B-ring flavonoids in cell cultures of the cactus Cephalocereus senilis [PMID 7646065]. Pinocembrin is further metabolized to the flavanonol pinobanksin, catalyzed by the flavanone-3β-hydroxylase introducing a hydroxyl group to the 3β-position of ring C [PMID 15013767]. The 7-methylated ester of pinocembrin, i.e. pinostrobin has been isolated from honey and ginger (Boesenbergia pandurata) [PMID 12452678] but the corresponding enzyme remains to be isolated and characterized.
